# SRC (SRC proto-oncogene, non-receptor tyrosine kinase)

Organism: Rattus norvegicus
Source: Phospho.ELM

Substrates and sites (5):
- Celf2 (CUGBP, Elav-like family member 2): Y39 EKELKELFEPYGAVYQINVLR; PMID 17855367
- Gja1 (gap junction protein, alpha 1): Y247 KDRVKGRSDPYHATTGPLSPS; Y265 SPSKDCGSPKYAYFNGCSSPT; PMID 11514593
- Grin2b (glutamate ionotropic receptor NMDA type subunit 2B): Y1472 AFNGSSNGHVYEKLSSIESDV; PMID 11483655
- Kcnb1 (potassium voltage-gated channel subfamily B member 1): Y128 ELDYWGIDEIYLESCCQARYH; PMID 12615930
- Prkcd (protein kinase C, delta): Y311 KPETPETVGIYQGFEKKTAVS; PMID 15961393, 14970215
